Sources of flavor compounds, factors influencing flavor compound formation, and synthesis mechanisms of key flavor compounds
Unraveling flavor formation in Jiuqu: Source pathways, influencing factors, and regulatory strategies. Shiming Shen, et al. Food Chem X. 2025 Oct;31(NA). PMC12513184, F5

Sources of flavor compounds, factors influencing flavor compound formation, and synthesis mechanisms of key flavor compounds. (a) Raw materials of different Jiuqu types, mainly containing carbohydrates and flavor precursors. (b) Aldehyde production through lipid thermal degradation. (c) Interconversion of esters, acids, and alcohols via esterification. (d) Generation of pyrazines, aldehydes, ketones, and furans through Maillard reactions. (e) Ester biosynthesis. (f) Higher alcohol and aldehyde biosynthesis. (g) Pyrazine biosynthetic pathway
